MNXR165175: reaction in the MetaNetX namespace

Reaction: S-adenosyl-L-homocysteine + H(+) + Kawain = S-adenosyl-L-methionine + (E)-5,6-dihydro-4-hydroxy-6-(styryl)pyran-2-one
Mass and charge balanced.
Compounds:
- S-adenosyl-L-homocysteine (MNXM1102167; chebi:57856), C14H20N6O5S, charge 0, SMILES NC1=NC=NC2=C1N=CN2[C@@H]1O[C@H](CSCC[C@H]([NH3+])C(=O)[O-])[C@@H](O)[C@H]1O
- H(+) (MNXM1; mnx:PROTON), H, charge 1, SMILES [H+]
- Kawain (MNXM739800; chebi:6117), C14H14O3, charge 0, SMILES COC1=CC(=O)O[C@@H](/C=C/C2=CC=CC=C2)C1
- S-adenosyl-L-methionine (MNXM1363767; chebi:59789), C15H23N6O5S, charge 1, SMILES C[S+](CC[C@H]([NH3+])C(=O)[O-])C[C@H]1O[C@@H](N2C=NC3=C2N=CN=C3N)[C@H](O)[C@@H]1O
- (E)-5,6-dihydro-4-hydroxy-6-(styryl)pyran-2-one (MNXM819575; metacycM:CPD-22602), C13H12O3, charge 0, SMILES O=C1C=C(O)C[C@H](/C=C/C2=CC=CC=C2)O1
EC numbers: 2.1.1.M66

The same reaction in each source database:
- MetaCyc RXN-20966: (E)-5,6-dihydro-4-hydroxy-6-(styryl)pyran-2-one + S-adenosyl-L-methionine => kavain + S-adenosyl-L-homocysteine + H+
